Reaction: hydrogen sulfide + L-SEP-tRNACys = an L-cysteinyl-[tRNACys] + phosphate
Not balanced or not checked.
Compounds:
- hydrogen sulfide (MNXM1366460; chebi:29919), HS, charge -1, SMILES [H][S-]
- L-SEP-tRNACys (MNXM727313; seedM:cpd27372), C31H39N12O26P4*, charge -4, SMILES [*]OP(=O)([O-])OC[C@H]1O[C@@H](N2C=CC(N)=NC2=O)[C@H](O)[C@@H]1OP(=O)([O-])OC[C@H]1O[C@@H](N2C=CC(N)=NC2=O)[C@H](O)[C@@H]1OP(=O)([O-])OC[C@H]1O[C@@H](N2C=NC3=C(N)N=CN=C32)[C@H](OC(=O)[C@@H]([NH3+])COP(=O)([O-])[O-])[C@@H]1O
- an L-cysteinyl-[tRNACys] (MNXM90012; metacycM:Charged-CYS-tRNAs), C31H40N12O22P3S*, charge -2, SMILES [*]OP(=O)([O-])OC[C@H]1O[C@@H](N2C=CC(N)=NC2=O)[C@H](O)[C@@H]1OP(=O)([O-])OC[C@H]1O[C@@H](N2C=CC(N)=NC2=O)[C@H](O)[C@@H]1OP(=O)([O-])OC[C@H]1O[C@@H](N2C=NC3=C(N)N=CN=C32)[C@H](OC(=O)[C@@H]([NH3+])CS)[C@@H]1O
- phosphate (MNXM9; chebi:43474), HO4P, charge -2, SMILES [H]OP(=O)([O-])[O-]

The same reaction in each source database:
- ModelSEED: H+ + H2S + L-SEP-tRNACys = Phosphate + Charged-CYS-tRNAs

Names: O-phospho-L-seryl-tRNACys:hydrogen sulfide 2-aminopropanoate transferase; O-phospho-L-seryl-tRNA:Cys-tRNA synthase; RXN-10719.c; Sep-tRNA:Cys-tRNA synthase; SepCysS
EC numbers: 2.5.1.73 (O-phospho-L-seryl-tRNA:Cys-tRNA synthase)
Source identifiers: ModelSEED rxn21078
MetaNetX MNXR175814
